OptFlux repository model iMA871: Biosynthesis of Cerebrin 5
Organism: an organism that the file does not name
2 reactions and 1 gene.

1. Ceramide synthase, EC 2.3.1.24
   Octadecenoyl-CoA_C39H68N7O17P3S + Phytosphingosine(C20) -> Coenzyme A_C21H36N7O16P3S + Cerebrin 1(comp. D)  (cytoplasm)
   Genes: g52868

2. Ceramide synthase, EC 2.3.1.24
   Sphinganine(C20) + Octadecanoyl-CoA -> Coenzyme A_C21H36N7O16P3S + Cerebrin 2(comp. C)  (cytoplasm)
   Genes: g52868